Angpt1 (MGI:MGI:108448)
GO-CAM causal activity model. Organism: Mus musculus.

Annotated activities:
- Angpt1 acts causally upstream of or within regulation of tumor necrosis factor production [PMID 20060382]
- Angpt1 acts causally upstream of or within cell-substrate adhesion [PMID 9846489]
- Angpt1 acts causally upstream of or within regulation of macrophage migration inhibitory factor signaling pathway [PMID 20060382]
- Angpt1 acts causally upstream of or within cell surface receptor protein tyrosine kinase signaling pathway [PMID 8980224]
- Angpt1 acts causally upstream of or within in utero embryonic development [PMID 11172728]
- Angpt1 acts causally upstream of or within negative regulation of vascular permeability [PMID 17562701]
- Angpt1 acts causally upstream of or within negative regulation of protein import into nucleus [PMID 20060382]
- Angpt1 acts causally upstream of or within regulation of canonical NF-kappaB signal transduction [PMID 20060382]
- Angpt1 acts causally upstream of or within positive regulation of peptidyl-serine phosphorylation [PMID 19409199]
- Angpt1 acts causally upstream of or within positive regulation of phosphatidylinositol 3-kinase/protein kinase B signal transduction [PMID 19409199]
- Angpt1 acts causally upstream of or within negative regulation of cytokine production involved in immune response [PMID 20060382]
- Angpt1 acts causally upstream of or within negative regulation of neuron apoptotic process [PMID 19409199]
- Angpt1 acts causally upstream of or within hemopoiesis [PMID 15260986]
- Angpt1 acts causally upstream of or within angiogenesis [PMID 10617467]
- Angpt1 acts causally upstream of or within glomerulus vasculature development [PMID 11507774]
- Angpt1 acts causally upstream of or within endoderm development [PMID 10051567]
- Angpt1 acts causally upstream of or within negative regulation of protein phosphorylation [PMID 20060382]
- Angpt1 acts causally upstream of or within regulation of protein binding [PMID 20060382]
- Angpt1 acts causally upstream of or within positive regulation of cell adhesion [PMID 15260986]
- Angpt1 acts causally upstream of or within positive regulation of peptidyl-tyrosine phosphorylation [PMID 8980223]
- Angpt1 has protein binding; input Svep1 [PMID 28179430]
- Angpt1 has signaling receptor binding; input Tek [PMID 8980223]
- Angpt1 has vascular endothelial growth factor receptor binding [PMID 10051567]